FOXO4-MYOCD-SRF
Signalling relations curated in SPIKE. Organism: Homo sapiens.

Complex with members: SRF, MYOCD, FOXO4